MNXR139118: 4-hydroxyphenylacetate,NADH:oxygen oxidoreductase (1-hydroxylating)

Reaction: NADH + H(+) + 4-hydroxyphenylacetate + O2 = homogentisate + NAD(+) + H2O
Mass and charge balanced.
Compounds:
- NADH (MNXM10; chebi:57945), C21H27N7O14P2, charge -2, SMILES NC(=O)C1=CN([C@@H]2O[C@H](COP(=O)([O-])OP(=O)([O-])OC[C@H]3O[C@@H](N4C=NC5=C4N=CN=C5N)[C@H](O)[C@@H]3O)[C@@H](O)[C@H]2O)C=CC1
- H(+) (MNXM1; mnx:PROTON), H, charge 1, SMILES [H+]
- 4-hydroxyphenylacetate (MNXM735208; chebi:48999), C8H7O3, charge -1, SMILES O=C([O-])CC1=CC=C(O)C=C1
- O2 (MNXM735438; chebi:15379), O2, charge 0, SMILES O=O
- homogentisate (MNXM345; chebi:16169), C8H7O4, charge -1, SMILES O=C([O-])CC1=CC(O)=CC=C1O
- NAD(+) (MNXM8; chebi:57540), C21H26N7O14P2, charge -1, SMILES NC(=O)C1=CC=C[N+]([C@@H]2O[C@H](COP(=O)([O-])OP(=O)([O-])OC[C@H]3O[C@@H](N4C=NC5=C4N=CN=C5N)[C@H](O)[C@@H]3O)[C@@H](O)[C@H]2O)=C1
- H2O (WATER; mnx:WATER), H2O, charge 0, SMILES [H]O[H]
EC numbers: 1.14.13.18 (4-hydroxyphenylacetate 1-monooxygenase)

The same reaction in each source database:
- KEGG R02514 (4-hydroxyphenylacetate,NADH:oxygen oxidoreductase (1-hydroxylating)): 4-Hydroxyphenylacetate + Oxygen + NADH + H+ <=> Homogentisate + NAD+ + H2O
- Rhea 15161: 4-hydroxyphenylacetate + NADH + O2 + H(+) = homogentisate + NAD(+) + H2O
- ModelSEED rxn01820 (4-hydroxyphenylacetate,NADH:oxygen oxidoreductase (1-hydroxylating); 4-HPA 1-hydroxylase; 4-hydroxyphenylacetate 1-hydroxylase; 4-hydroxyphenylacetate 1-monooxygenase; 4-hydroxyphenylacetate,NAD(P)H:oxygen oxidoreductase (1-hydroxylating); 4-hydroxyphenylacetic 1-hydroxylase; R02514): NADH + O2 + H+ + 4-Hydroxyphenylacetate = H2O + NAD + Homogentisate
